Oxidative Phosphorylation in Escherichia coli str. K-12 substr. MG1655
Subsystem of iML1515, a genome-scale metabolic model of Escherichia coli str. K-12 substr. MG1655. It holds 52 reactions and 103 genes.

reaction | equation | compartment | EC | gene rule | PMID
Glycerol-3-phosphate dehydrogenase (ubiquinone-8) | Glycerol 3-phosphate + Ubiquinone-8 → Dihydroxyacetone phosphate + Ubiquinol-8 | cytosol | - | (glpC and glpB and glpA) or glpD | -
Gamma-butyrobetainyl-CoA: carnitine CoA transferase | Gamma-butyrobetainyl-CoA + L-Carnitine ⇌ L-Carnitinyl-CoA + Gamma-butyrobetaine | cytosol | 2.8.3.21 | caiB | -
Crotonobetainyl-CoA: carnitine CoA transferase | L-Carnitine + Crotonobetainyl-CoA ⇌ L-Carnitinyl-CoA + Crotonobetaine | cytosol | 2.8.3.21 | caiB | -
Carnityl-CoA dehydratse | L-Carnitinyl-CoA ⇌ Crotonobetainyl-CoA + H2O | cytosol | 4.2.1.149 | caiD | -
Carnitine-CoA racemase | L-Carnitinyl-CoA ⇌ D-carnitinyl-CoA | cytosol | 5.1.1 | caiD | -
Crotonobetaine-CoA Ligase | ATP + CoA + Crotonobetaine → ADP + Crotonobetainyl-CoA + Phosphate | cytosol | - | caiC | -
Thioredoxin reductase (NADPH) | H+ + NADPH + Oxidized thioredoxin → NADP+ + Reduced thioredoxin | cytosol | 1.8.1.9, 1.6.4.5 | (trxB and trxA) or (trxC and trxB) | -
NAD transhydrogenase | NAD+ + NADPH → NADH + NADP+ | cytosol | 1.6.1.3, 1.6.1.2, 1.6.1.1 | sthA | -
NADH dehydrogenase (ubiquinone-8 ) | H+ + NADH + Ubiquinone-8 → NAD+ + Ubiquinol-8 | cytosol | - | ndh or kefF or yieF or wrbA | -
NAD(P) transhydrogenase (periplasm) | 2 H+ [periplasm] + NADH [cytosol] + NADP+ [cytosol] → 2 H+ [cytosol] + NAD+ [cytosol] + NADPH [cytosol] | several | 1.6.1.1 | pntB and pntA | -
ATP synthase (four protons for one ATP) (periplasm) | ADP [cytosol] + 4 H+ [periplasm] + Phosphate [cytosol] ⇌ ATP [cytosol] + H2O [cytosol] + 3 H+ [cytosol] | several | 3.6.3.14 | (atpI and (atpC and atpG and atpH and atpA and atpD) and (atpB and atpF and atpE)) or ((atpC and atpG and atpH and atpA and atpD) and (atpB and atpF and atpE)) | -
Glucose dehydrogenase (ubiquinone-8 as acceptor) (periplasm) | D-Glucose [periplasm] + H2O [periplasm] + Ubiquinone-8 [cytosol] → D-Gluconate [periplasm] + H+ [periplasm] + Ubiquinol-8 [cytosol] | several | - | gcd or yliI | -
Cytochrome oxidase bd (ubiquinol-8: 2 protons) (periplasm) | 2 H+ [cytosol] + 0.5 O2 [cytosol] + Ubiquinol-8 [cytosol] → H2O [cytosol] + 2 H+ [periplasm] + Ubiquinone-8 [cytosol] | several | - | (appC and appB) or (cydB and cydA and cydX) | -
L-Lactate dehydrogenase (ubiquinone) | L-Lactate + Ubiquinone-8 → Pyruvate + Ubiquinol-8 | cytosol | 1.1.2.3 | (ykgG and ykgE and ykgF) or lldD | -
Pyruvate oxidase | H2O + Pyruvate + Ubiquinone-8 → Acetate + CO2 + Ubiquinol-8 | cytosol | - | poxB | -
NADPH Quinone Reductase (Ubiquinone-8) | H+ + NADPH + Ubiquinone-8 → NADP+ + Ubiquinol-8 | cytosol | - | mdaB | -
Polyphosphate kinase | ATP + Diphosphate → ADP + Inorganic triphosphate | cytosol | - | ppk | -
Polyphosphate kinase | ATP + Phosphate → ADP + Diphosphate | cytosol | - | ppk | -
Nitrate reductase (Ubiquinol-8) (periplasm) | 2 H+ [cytosol] + Nitrate [cytosol] + Ubiquinol-8 [cytosol] → H2O [cytosol] + 2 H+ [periplasm] + Nitrite [cytosol] + Ubiquinone-8 [cytosol] | several | - | (narY and narZ and narW and narV) or (narG and narI and narJ and narH) | -
Nitrite Reductase (NADH) | 5 H+ + 3 NADH + Nitrite → 2 H2O + 3 NAD+ + Ammonium | cytosol | 1.7.1.4, 1.7.1.15 | nirD and nirB | -
D-lactate dehydrogenase | D-Lactate + Ubiquinone-8 → Pyruvate + Ubiquinol-8 | cytosol | - | dld | -
Quinol monooxygenase (Ubiquinol-8) | 2 O2 + Ubiquinol-8 → 2 H+ + 2 Superoxide anion + Ubiquinone-8 | cytosol | - | ygiN | -
Hydrogenase (ubiquinone-8: 2 protons) (periplasm) | Hydrogen [cytosol] + 2 H+ [cytosol] + Ubiquinone-8 [cytosol] → 2 H+ [periplasm] + Ubiquinol-8 [cytosol] | several | - | (hyaB and hyaC and hyaA) or (hybC and hybO and hybA and hybB) or (hycD and hycC and hycB and hycF and hycE and hycG) | -
Cytochrome oxidase bo3 (ubiquinol-8: 4 protons) (periplasm) | 4 H+ [cytosol] + 0.5 O2 [cytosol] + Ubiquinol-8 [cytosol] → H2O [cytosol] + 4 H+ [periplasm] + Ubiquinone-8 [cytosol] | several | - | cyoA and cyoB and cyoD and cyoC | -
Succinate dehydrogenase (irreversible) | Ubiquinone-8 + Succinate → Fumarate + Ubiquinol-8 | cytosol | - | sdhC and sdhD and sdhA and sdhB | -
NADH dehydrogenase (ubiquinone-8 & 3 protons) (periplasm) | 4 H+ [cytosol] + NADH [cytosol] + Ubiquinone-8 [cytosol] → 3 H+ [periplasm] + NAD+ [cytosol] + Ubiquinol-8 [cytosol] | several | 1.6.5.3 | nuoK and nuoM and nuoF and nuoH and nuoL and nuoA and nuoN and nuoB and nuoG and nuoI and nuoC and nuoJ and nuoE | -
D-Carnitine-CoA Ligase | ATP + CoA + D-Carnitine → ADP + D-carnitinyl-CoA + Phosphate | cytosol | - | caiC | -
Carnitine-CoA Ligase | ATP + CoA + L-Carnitine → ADP + L-Carnitinyl-CoA + Phosphate | cytosol | - | caiC | -
Formate dehydrogenase (quinone-8) (periplasm) | Formate [periplasm] + 2 H+ [cytosol] + Ubiquinone-8 [cytosol] → CO2 [periplasm] + H+ [periplasm] + Ubiquinol-8 [cytosol] | several | - | (fdoH and fdoG and fdoI) or (fdnG and fdnI and fdnH) | -
Glycerol-3-phosphate dehydrogenase (demethylmenaquinone-8) | 2-Demethylmenaquinone 8 + Glycerol 3-phosphate → 2-Demethylmenaquinol 8 + Dihydroxyacetone phosphate | cytosol | 1.1.99.5 | glpC and glpB and glpA | -
Trimethylamine N-oxide reductase (demethylmenaquinol 8) | 2-Demethylmenaquinol 8 + H+ + Trimethylamine N-oxide → 2-Demethylmenaquinone 8 + H2O + Trimethylamine | cytosol | - | dmsB and dmsC and dmsA | -
NADH dehydrogenase (demethylmenaquinone-8 & 0 protons) | 2-Demethylmenaquinone 8 + H+ + NADH → 2-Demethylmenaquinol 8 + NAD+ | cytosol | - | ndh or wrbA or kefF or yieF | -
Dimethyl sulfoxide reductase (Demethylmenaquinol 8) | 2-Demethylmenaquinol 8 + Dimethyl sulfoxide → 2-Demethylmenaquinone 8 + Dimethyl sulfide + H2O | cytosol | - | dmsB and dmsC and dmsA | -
NADPH Quinone Reductase (2-Demethylmenaquinone-8) | 2-Demethylmenaquinone 8 + H+ + NADPH → 2-Demethylmenaquinol 8 + NADP+ | cytosol | - | mdaB | -
Trimethylamine N-oxide reductase (demethylmenaquinol 8) (periplasm) | 2-Demethylmenaquinol 8 [cytosol] + H+ [periplasm] + Trimethylamine N-oxide [periplasm] → 2-Demethylmenaquinone 8 [cytosol] + H2O [periplasm] + Trimethylamine [periplasm] | several | - | (torA and torC) or (torZ and torY) | -
Hydrogenase (Demethylmenaquinone-8: 2 protons) (periplasm) | 2-Demethylmenaquinone 8 [cytosol] + Hydrogen [cytosol] + 2 H+ [cytosol] → 2-Demethylmenaquinol 8 [cytosol] + 2 H+ [periplasm] | several | 1.18.99.1 | (hyaB and hyaC and hyaA) or (hybC and hybO and hybA and hybB) | -
Dimethyl sulfoxide reductase (Demethylmenaquinol 8) (periplasm) | 2-Demethylmenaquinol 8 [cytosol] + Dimethyl sulfoxide [periplasm] → 2-Demethylmenaquinone 8 [cytosol] + Dimethyl sulfide [periplasm] + H2O [periplasm] | several | - | torZ and torY | -
NADH dehydrogenase (demethylmenaquinone-8 & 3 protons) (periplasm) | 2-Demethylmenaquinone 8 [cytosol] + 4 H+ [cytosol] + NADH [cytosol] → 2-Demethylmenaquinol 8 [cytosol] + 3 H+ [periplasm] + NAD+ [cytosol] | several | 1.6.5.3 | nuoK and nuoM and nuoF and nuoH and nuoL and nuoA and nuoN and nuoB and nuoG and nuoI and nuoC and nuoJ and nuoE | -
NADH dehydrogenase (menaquinone-8 & 0 protons) | H+ + Menaquinone 8 + NADH → Menaquinol 8 + NAD+ | cytosol | - | ndh or yieF or kefF or wrbA | -
Dimethyl sulfoxide reductase (Menaquinol 8) | Dimethyl sulfoxide + Menaquinol 8 → Dimethyl sulfide + H2O + Menaquinone 8 | cytosol | - | (ynfG and ynfH and ynfF and ynfE) or (dmsB and dmsC and dmsA) | -
Glycerol-3-phosphate dehydrogenase (menaquinone-8) | Glycerol 3-phosphate + Menaquinone 8 → Dihydroxyacetone phosphate + Menaquinol 8 | cytosol | - | glpC and glpB and glpA | -
Trimethylamine N-oxide reductase (menaquinol 8) | H+ + Menaquinol 8 + Trimethylamine N-oxide → H2O + Menaquinone 8 + Trimethylamine | cytosol | - | (dmsB and dmsC and dmsA) or (ynfG and ynfH and ynfF and ynfE) | -
Hydrogenase (menaquinone8: 2 protons) (periplasm) | Hydrogen [cytosol] + 2 H+ [cytosol] + Menaquinone 8 [cytosol] → 2 H+ [periplasm] + Menaquinol 8 [cytosol] | several | - | (hyaB and hyaC and hyaA) or (hybC and hybO and hybA and hybB) | -
Nitrate reductase (Menaquinol-8) (periplasm) | 2 H+ [cytosol] + Menaquinol 8 [cytosol] + Nitrate [cytosol] → H2O [cytosol] + 2 H+ [periplasm] + Menaquinone 8 [cytosol] + Nitrite [cytosol] | several | - | (narY and narZ and narW and narV) or (narG and narI and narJ and narH) | -
L-Lactate dehydrogenase (menaquinone) | L-Lactate + Menaquinone 8 → Menaquinol 8 + Pyruvate | cytosol | 1.1.2.3 | (ykgE and ykgG and ykgF) or lldD | -
Trimethylamine N-oxide reductase (menaquinol 8) (periplasm) | H+ [periplasm] + Menaquinol 8 [cytosol] + Trimethylamine N-oxide [periplasm] → H2O [periplasm] + Menaquinone 8 [cytosol] + Trimethylamine [periplasm] | several | - | (torA and torC) or (torZ and torY) | -
NADPH Quinone Reductase (Menaquinone-8) | H+ + Menaquinone 8 + NADPH → Menaquinol 8 + NADP+ | cytosol | - | mdaB | -
Dimethyl sulfoxide reductase (Menaquinol 8) (periplasm) | Dimethyl sulfoxide [periplasm] + Menaquinol 8 [cytosol] → Dimethyl sulfide [periplasm] + H2O [periplasm] + Menaquinone 8 [cytosol] | several | - | torZ and torY | -
NADH dehydrogenase (menaquinone-8 & 3 protons) (periplasm) | 4 H+ [cytosol] + Menaquinone 8 [cytosol] + NADH [cytosol] → 3 H+ [periplasm] + Menaquinol 8 [cytosol] + NAD+ [cytosol] | several | 1.6.5.3 | nuoK and nuoM and nuoF and nuoH and nuoL and nuoA and nuoN and nuoB and nuoG and nuoI and nuoC and nuoJ and nuoE | -
Cytochrome oxidase bd (menaquinol-8: 2 protons) (periplasm) | 2 H+ [cytosol] + Menaquinol 8 [cytosol] + 0.5 O2 [cytosol] → H2O [cytosol] + 2 H+ [periplasm] + Menaquinone 8 [cytosol] | several | - | appC and appB | -
Formate Dehydrogenase (menaquinone-8) (periplasm) | Formate [periplasm] + 2 H+ [cytosol] + Menaquinone 8 [cytosol] → CO2 [periplasm] + H+ [periplasm] + Menaquinol 8 [cytosol] | several | - | (fdnG and fdnI and fdnH) or (fdoH and fdoG and fdoI) | -
Quinol monooxygenase (menaquinol 8) | Menaquinol 8 + 2 O2 → 2 H+ + Menaquinone 8 + 2 Superoxide anion | cytosol | - | ygiN | -